TMX1 (Homo sapiens): relations recorded in Comparative Toxicogenomics Database

TMX1 is affected by 17beta-estradiol [PMID 19167446]; 2,3,7,8-tetrachlorodibenzodioxine [PMID 21570461, 22298810]; 2-methylcholine [PMID 21179406]; FR900359 [PMID 37730182]; Lactic Acid [PMID 30851411]; N(alpha)-methyl-L-tryptophan [PMID 31054353]; Resveratrol [PMID 19167446]; aflatoxin B1 [PMID 27153756]; aristolochic acid A [PMID 33212167]; benzo[a]pyrene [PMID 27901495]; bisphenol A [PMID 37567409]; caffeine [PMID 35688186]; cobalt dichloride [PMID 19376846]; coumestrol [PMID 19167446]; crocidolite asbestos [PMID 17331233]; cyclosporin A [PMID 25562108]; dicrotophos [PMID 28302478]; doxorubicin [PMID 29803840]; ivermectin [PMID 32959892]; kojic acid [PMID 16595896]; methyl methanesulfonate [PMID 23649840]; nickel atom [PMID 25583101]; ozone [PMID 35430440]; paracetamol [PMID 21420995]; perfluorooctane-1-sulfonic acid [PMID 27153767].
TMX1 is affected by piroxicam [PMID 21858171]; quercitrin [PMID 25193878]; testosterone [PMID 33359661]; trichloroethene [PMID 26018768]; valproic acid [PMID 25979313].